zgc:77849 (ZFIN:ZDB-GENE-030131-1107)
Organism: Danio rerio
Type: Gene Ontology causal activity model

Annotated activities:
- hapstr1b acts causally upstream of or within cellular response to xenobiotic stimulus [direct assay: PMID 18618001]
- hapstr1b has no recorded molecular function [no data found: GO_REF:0000015]
Other statements:
- hapstr1b has no recorded location [no data found: GO_REF:0000015]